Peptidoglycan biosynthesis in Gillisella ampelina (strain ATCC BAA-846 / DSM 112012 / S4) (Agrobacterium vitis)

Class: Cell wall biogenesis

Member: Phospho-N-acetylmuramoyl-pentapeptide-transferase, gene mraY (Avi_2894), UniProt B9JY57, EC 2.7.8.13
  UDP-N-acetyl-alpha-D-muramoyl-L-alanyl-gamma-D-glutamyl-meso-2,6-diaminopimeloyl-D-alanyl-D-alanine + di-trans,octa-cis-undecaprenyl phosphate = di-trans,octa-cis-undecaprenyl diphospho-N-acetyl-alpha-D-muramoyl-L-alanyl-D-glutamyl-meso-2,6-diaminopimeloyl-D-alanyl-D-alanine + UMP [RHEA:28386]
  Cofactors: Mg(2+)
  Location: Cell inner membrane; Multi-pass membrane protein
  Function: Catalyzes the initial step of the lipid cycle reactions in the biosynthesis of the cell wall peptidoglycan: transfers peptidoglycan precursor phospho-MurNAc-pentapeptide from UDP-MurNAc-pentapeptide onto the lipid carrier undecaprenyl phosphate, yielding undecaprenyl-pyrophosphoryl-MurNAc-pentapeptide, known as lipid I.
  Evidence for the pathway: by sequence model
Member: UDP-N-acetylglucosamine 1-carboxyvinyltransferase, gene murA (Avi_0645), UniProt B9JR47, EC 2.5.1.7
  phosphoenolpyruvate + UDP-N-acetyl-alpha-D-glucosamine = UDP-N-acetyl-3-O-(1-carboxyvinyl)-alpha-D-glucosamine + phosphate [RHEA:18681]
  Location: Cytoplasm
  Function: Cell wall formation. Adds enolpyruvyl to UDP-N-acetylglucosamine.
  Evidence for the pathway: by sequence model
Member: UDP-N-acetylenolpyruvoylglucosamine reductase, gene murB (Avi_2889), UniProt B9JY52, EC 1.3.1.98
  UDP-N-acetyl-alpha-D-muramate + NADP(+) = UDP-N-acetyl-3-O-(1-carboxyvinyl)-alpha-D-glucosamine + NADPH + H(+) [RHEA:12248]
  Cofactors: FAD
  Location: Cytoplasm
  Evidence for the pathway: by sequence model
Member: UDP-N-acetylmuramate--L-alanine ligase, gene murC (Avi_2890), UniProt B9JY53, EC 6.3.2.8
  UDP-N-acetyl-alpha-D-muramate + L-alanine + ATP = UDP-N-acetyl-alpha-D-muramoyl-L-alanine + ADP + phosphate + H(+) [RHEA:23372]
  Location: Cytoplasm
  Function: Cell wall formation.
  Evidence for the pathway: by sequence model
Member: UDP-N-acetylglucosamine--N-acetylmuramyl-(pentapeptide) pyrophosphoryl-undecaprenol N-acetylglucosamine transferase, gene murG (Avi_2891), UniProt B9JY54, EC 2.4.1.227
  di-trans,octa-cis-undecaprenyl diphospho-N-acetyl-alpha-D-muramoyl-L-alanyl-D-glutamyl-meso-2,6-diaminopimeloyl-D-alanyl-D-alanine + UDP-N-acetyl-alpha-D-glucosamine = di-trans,octa-cis-undecaprenyl diphospho-[N-acetyl-alpha-D-glucosaminyl-(1->4)]-N-acetyl-alpha-D-muramoyl-L-alanyl-D-glutamyl-meso-2,6-diaminopimeloyl-D-alanyl-D-alanine + UDP + H(+) [RHEA:31227]
  Location: Cell inner membrane; Peripheral membrane protein; Cytoplasmic side
  Evidence for the pathway: by sequence model
